A compound

## Properties
Formula: C26H40O6
Exact mass: 448.2825
Mol weight: 448.59

## Reactions
Feruloyl-CoA + 16-Hydroxypalmitate <=> CoA + this compound (R09106, EC 2.3.1.188)

## Pathways
Cutin, suberine and wax biosynthesis (map00073)

Name of this compound: 16-Feruloyloxypalmitate
KEGG compound C18217
Also called: 16-Feruloyloxypalmitic acid

## Cross-references
PubChem: 103061399
NIKKAJI: J1.135.019D
